Prednisolone Action Pathway (SMP0000441, PW000439)

Organism: Homo sapiens
Category: Metabolite Pathway / Drug Action

Summary:
Prednisolone is a synthetic glucocorticoid that is used clinically for its anti-inflammatory properties. Prednisolone diffuses passively across the cell membrane, where it binds to glucocorticoid receptors in the cytoplasm. Upon binding, the glucocorticoid receptor (GR) dissociates from heat shock protein 90, and translocate into the nucleus. In the nucleus, GR dimers can bind to glucocorticoid response element (GRE) in the promoter region of anti-inflammatory genes, which activates their transcription. GRs also inhibit transcription of inflammatory mediators by binding to negative GRE (nGRE). GRs further interact with the transcription factors cAMP-responsive element binding protein and NF-kappa-B, and inihibit their activation of inflammatory gene transcription. GRs also recruit histone deacetylase 2 to inflammatory gene loci on DNA, which leads to DNA condensation and suppression of gene expression.

Reactions and transport:
1. Prednisolone + Glucocorticoid receptor (NR3C1) => Prednisolone + Glucocorticoid receptor (NR3C1) (the change is not specified); in Nucleus

Linked pathways:
Heat shock protein HSP 90-alpha dissociates from Glucocorticoid receptor via Heat shock protein HSP 90-alpha

Proteins:
Heat shock protein HSP 90-alpha (HSP90AA1, P07900); Glucocorticoid receptor (NR3C1, P04150)

Metabolites:
Prednisolone

References:
PMID 19482216, PMID 2199128, PMID 19571590, PMID 2780322, PMID 1368637, PMID 2527334